Pathway: L-valine biosynthesis
Organism: Streptococcus thermophilus

Class: Amino-acid biosynthesis

Sub-pathway: L-valine from pyruvate
Step 2 of 4: Ketol-acid reductoisomerase (NADP(+)), gene ilvC, UniProt Q9F0I7, EC 1.1.1.86
  (2R)-2,3-dihydroxy-3-methylbutanoate + NADP(+) = (2S)-2-acetolactate + NADPH + H(+) [RHEA:22068]
  (2R,3R)-2,3-dihydroxy-3-methylpentanoate + NADP(+) = (S)-2-ethyl-2-hydroxy-3-oxobutanoate + NADPH + H(+) [RHEA:13493]
  Cofactors: Mg(2+)
  Evidence for the pathway: by sequence model
